HTCS_Fru regulon
Bacteroides fragilis NCTC 9343, RegPrecise 3

Biological process: Fructosides utilization; Fructose utilization
Effector: Fructose
Regulator family: [Other]
Regulator locus tag: BF3174
Regulog: HTCS_Fru - Bacteroidaceae
Regulator type: Transcription factor
Size: 5 genes in 2 operons
Method: comparative genomics reconstruction; positions are relative to the first gene's start codon

Regulated operons:
- scrL-fruP-fruK-HTCS_Fru. Site: GTATCAATC-(12)-GAAACAAAA at -114 (score 7.7). Genes: scrL (BF3177): Sucrose-6-phosphate hydrolase (EC 3.2.1.26); fruP (BF3176): Predicted fructose transporter; fruK (BF3175): Fructokinase (EC 2.7.1.4); HTCS_Fru (BF3174): Fructans utilization transcriptional hybrid regulator/sensor kinase, AraC family HTH.
- BF3178. Site: GAAACAAAA-(12)-GAAACAAAT at -44 (score 8.2). Genes: BF3178: Predicted fructan specific TonB-dependent receptor.
